Single-Cell Transcriptome Reveals the Heterogeneity of T Cells in Mice with Systemic Lupus Erythematosus and Neuronal Inflammation
Single-Cell Transcriptome Reveals the Heterogeneity of T Cells in Mice with Systemic Lupus Erythematosus and Neuronal Inflammation. Zhijie Shi, et al. J Inflamm Res. 2024;17(NA). PMC11675326, F17

The MAPK signalling pathway KEGG plot of pathways associated with DNT

Candidate Homo sapiens genes, from OCR of the figure and alias matching: GRB2, RAN, ELK1, SRF, FLNA, JUND, TNF, CYC1, TRADD, TRAF2, MYD88, FAS, DAXX, MAX, MEF2C, CD14, TRAF6, NLK
